MNXR194090: reaction in the MetaNetX namespace

Reaction: acetyl-CoA + 7 malonyl-CoA + 7 H(+) = 7 CO2 + 8 CoA + 7,9,10-trihydroxy-3-(2-oxopropyl)-1H-benzo[g]isochromen-1-one + 2 H2O
Mass and charge balanced.

The same reaction in each source database:
- Rhea 62860: 7 malonyl-CoA + acetyl-CoA + 7 H(+) = 7,9,10-trihydroxy-3-(2-oxopropyl)-1H-benzo[g]isochromen-1-one + 7 CO2 + 8 CoA + 2 H2O
